Organism: Syntrophotalea carbinolica (strain DSM 2380 / NBRC 103641 / GraBd1) (Pelobacter carbinolicus)

Sub-pathway: dUMP from dCTP (dUTP route)
Step 2 of 2: Deoxyuridine 5'-triphosphate nucleotidohydrolase, gene dut (Pcar_1563), UniProt Q3A499, EC 3.6.1.23
  dUTP + H2O = dUMP + diphosphate + H(+) [RHEA:10248]
  Cofactors: Mg(2+)
  Evidence for the pathway: by sequence model

Pathway: dUMP biosynthesis (pyrimidine metabolism) in Syntrophotalea carbinolica (strain DSM 2380 / NBRC 103641 / GraBd1) (Pelobacter carbinolicus).
